SEED subsystem: Translation elongation factor G family

Translation elongation factor G has a number of related proteins. Many are related to the TetM, TetO, ... family of ribosome protection type tetracycline resistance genes.